# AIMP1
Type: protein
Organism: Homo sapiens
Identifier: Q12904
Protein name: Aminoacyl tRNA synthase complex-interacting multifunctional protein 1

Curated causal relations that act on it:
MAPK8 (Mitogen-activated protein kinase 8) down-regulates AIMP1 by phosphorylation at Ser140 (KKEKKQQsIAGSADS).
  Evidence (PMID 20510162; Homo sapiens): We further demonstrated that serine-140 residue of aimp1 was phosphorylated by jnk and alanine mutation of serine-140 suppressed lps-induced cell surface altogether, these results suggest that aimp1 is phosphorylated by jnk through tlr-myd88 pathway and lose the regulatory activity for er retention of gp96expression of gp96.